fukutin
KEGG ortholog K19872
Symbol: FKTN
EC: 2.7.8.-

Reactions catalysed
Phospho-core M3 + CDP-ribitol <=> G13093 + CMP (R12294)

Pathways
Mannose type O-glycan biosynthesis (map00515)
Metabolic pathways (map01100)

Modules
O-glycan biosynthesis, mannose type (core M3) (M00872)

Diseases
Muscular dystrophy-dystroglycanopathy type A (H00120)
Dilated cardiomyopathy (H00294)
Limb-girdle muscular dystrophy (H00593)
Fukuyama congenital muscular dystrophy (H01957)
Muscular dystrophy-dystroglycanopathy type C (H01959)
Muscular dystrophy-dystroglycanopathy type B (H01960)
Muscular dystrophy-dystroglycanopathy (H02307)

Functional classification
KEGG Orthology (KO) > Brite Hierarchies > Protein families: metabolism > Glycosyltransferases
KEGG Orthology (KO) > Brite Hierarchies > Protein families: genetic information processing > Membrane trafficking
Glycosyltransferases > Glycan extension > O-Glycan
Membrane trafficking > Endoplasmic reticulum (ER) - Golgi transport > Others > Others

Genes in model organisms
Homo sapiens (human): FKTN
Mus musculus (house mouse): Fktn
Caenorhabditis elegans (nematode): T07A5.1, T07D3.4, W02B3.4
Rattus norvegicus (rat): Fktn
Danio rerio (zebrafish): fktn

References
Yamamoto T et al. Intracellular binding of fukutin and alpha-dystroglycan: relation to glycosylation of alpha-dystroglycan. Neurosci Res 56:391-9 (2006) doi:10.1016/j.neures.2006.08.009
